MNXR204210: reaction in the MetaNetX namespace

Reaction: N-(4-Hydroxyphenyl)Propanamide (AM5) [side 1] = N-(4-Hydroxyphenyl)Propanamide (AM5) [side 2]
Mass and charge balanced. Transport between compartments.
Compounds:
- N-(4-Hydroxyphenyl)Propanamide (AM5) (MNXM1560559; vmhM:am5), C9H11NO2, charge 0, SMILES CCC(=O)NC1=CC=C(O)C=C1

The same reaction in each source database:
- VMH AM5te: N-(4-Hydroxyphenyl)Propanamide (AM5) [cytosol] => N-(4-Hydroxyphenyl)Propanamide (AM5) [extracellular]
- VMH AM5tepp: N-(4-Hydroxyphenyl)Propanamide (AM5) [cytosol] => N-(4-Hydroxyphenyl)Propanamide (AM5) [periplasm]
- VMH AM5tex: N-(4-Hydroxyphenyl)Propanamide (AM5) [extracellular] => N-(4-Hydroxyphenyl)Propanamide (AM5) [periplasm]
